Possible Mus musculus genes, matched automatically to the figure's text: oh, Dera, tp, Was, Od

Caption: The reversed retro –pathway for nucleoside synthesis beginning with Gla–3P and acetaldehyde was studied by J. Raap and co–workers [, ]. The authors described a one–pot two–step enzymatic reaction involving glycosylation of thymine or uracil (labeled by 13C and 15N atoms) using 2–deoxy– α – D –ribofuranose–1–phosphate ( (48) ; also 13C–labeled at the different carbon atoms) and commercially available thymidine phosphorylase (TP). Synthesis of 1–phosphate ( 48 ) was performed using 2–deoxy– D –ribofuranose–5–phosphate ( 78 ) by stereospecific phosphate C5 → C1 translocation catalyzed by partially purified recombinant phosphopentomutase. The 13C–labeled 5–phosphates were enzymatically prepared from chemically synthesized dihydroxyacetone monophosphate ( 81 ) in the presence of an excess of acetaldehyde using deoxyriboaldolase (DERA) and commercially available triose phosphate isomerase (TRI; from baker’s yeast). The (78) → (48) transformation and condensation with thymine or uracil were carried out in a one–pot system, and the respective 2 ′ –deoxyribonucleosides were then isolated in yields of 50–60% (). It should be stressed that the great excess of acetaldehyde is necessary to prevent the cleavage of Gla–3P and to direct the metabolic reaction in the reverse synthetic direction.
Paper: New Trends in Nucleoside Biotechnology. I.A. Mikhailopulo, et al. Acta Naturae. 2010 Jul;2(2):36-59. PMC3347554, S16
Pathway figure: The reversed  retro  –pathway for nucleoside synthesis beginning with Gla–3P and acetaldehyde was studied by J
